Reaction: NADH + H+ + Nitrofurazone <-> NAD+ + Reduced nitrofurazone (SABIO-RK)

Bacillus subtilis: FMN reductase [NAD(P)H] (EC 1.5.1.39), nfrA2 (P94424). Source: Structure and function of YcnD from Bacillus subtilis, a flavin-containing oxidoreductase (PMID 16229462).
  - NADH + Nitrofurazone + H+ => Reduced nitrofurazone + NAD+; rate law Allosteric feedback inhibition; recombinant; pH 8, 25 °C; concentration(Nitrofurazone) 1e-07 to 2e-05 M, Km(Nitrofurazone) 7e-07 M, concentration(NADH) 0.0001 M, concentration(unknown compound) 5e-08 M, Ki(Nitrofurazone) 1.3e-05 M, kcat/Km(Nitrofurazone) 1.267e-07 M s^-1, Vmax 6.833e-08 mol/s
Escherichia coli: With NAD or NADP as acceptor (EC 1.7.1), nfsB (P38489). Source: Structural and mechanistic studies of Escherichia coli nitroreductase with the antibiotic nitrofurazone. Reversed binding orientations in different redox states of the enzyme (PMID 15684426).
  - Nitrofurazone + NADH + H+ => Reduced nitrofurazone + NAD+; cofactor Riboflavin-5-phosphate; rate law Michaelis-Menten; recombinant; 25 °C; concentration(NADH) 0 to 6e-05 M, kcat 11 ± 0.4 s^-1, Km(NADH) 6e-06 ± 1e-06 M, concentration(Nitrofurazone) 0.00075 M
  - NADH + H+ + Nitrofurazone => NAD+ + Reduced nitrofurazone; cofactor Riboflavin-5-phosphate; rate law Michaelis-Menten; recombinant; 25 °C; concentration(NADH) 6e-05 M, concentration(Nitrofurazone) 0 to 0.00075 M, Km(Nitrofurazone) 0.00016 ± 6e-06 M, kcat 10.7 ± 0.1 s^-1
  - H+ + Nitrofurazone + NADH => Reduced nitrofurazone + NAD+; inhibited by Dicumarol; cofactor Riboflavin-5-phosphate; rate law Competitive inhibition; recombinant; 25 °C; Ki(Dicumarol) 1e-05 ± 2e-06 M, concentration(Nitrofurazone) 0.00075 M, concentration(Dicumarol) 0 to 5e-05 M, concentration(NADH) 0 to 6e-05 M
  - Nitrofurazone + H+ + NADH => NAD+ + Reduced nitrofurazone; inhibited by Dicumarol; cofactor Riboflavin-5-phosphate; rate law Uncompetitive inhibition; recombinant; 25 °C; concentration(Nitrofurazone) 0 to 0.00075 M, concentration(Dicumarol) 0 to 5e-05 M, Ki(Dicumarol) 1.2e-05 ± 4e-06 M, concentration(NADH) 3e-05 to 6e-05 M
  - NADH + H+ + Nitrofurazone => NAD+ + Reduced nitrofurazone; inhibited by Nicotinate; cofactor Riboflavin-5-phosphate; rate law Competitive inhibition; recombinant; 25 °C; concentration(NADH) 0 to 6e-05 M, concentration(Nicotinate) 0 to 0.025 M, concentration(Nitrofurazone) 0.00075 M, Ki(Nicotinate) 2.8e-05 ± 5e-06 M
  - NADH + Nitrofurazone + H+ => Reduced nitrofurazone + NAD+; inhibited by Nicotinate; cofactor Riboflavin-5-phosphate; rate law Uncompetitive inhibition; recombinant; 25 °C; concentration(Nitrofurazone) 0 to 0.00075 M, concentration(NADH) 3e-05 to 6e-05 M, concentration(Nicotinate) 0 to 0.025 M, Ki(Nicotinate) 3.2e-05 ± 2e-06 M
  - NADH + H+ + Nitrofurazone => Reduced nitrofurazone + NAD+; inhibited by Acetate; cofactor Riboflavin-5-phosphate; rate law Competitive inhibition; recombinant; 25 °C; concentration(Acetate) 0 to 0.025 M, Ki(Acetate) 0.006 ± 0.001 M, concentration(Nitrofurazone) 0.00075 M, concentration(NADH) 0 to 6e-05 M
  - NADH + H+ + Nitrofurazone => NAD+ + Reduced nitrofurazone; inhibited by Acetate; cofactor Riboflavin-5-phosphate; rate law Uncompetitive inhibition; recombinant; 25 °C; Ki(Acetate) 0.007 ± 0.003 M, concentration(NADH) 3e-05 to 6e-05 M, concentration(Acetate) 0 to 0.025 M, concentration(Nitrofurazone) 0 to 0.00075 M
  - Nitrofurazone + H+ + NADH => NAD+ + Reduced nitrofurazone; inhibited by Acetamide; cofactor Riboflavin-5-phosphate; rate law Competitive inhibition; recombinant; 25 °C; concentration(NADH) 0 to 6e-05 M, concentration(Acetamide) 0 to 0.025 M, Ki(Acetamide) 0.007 ± 0.002 M, concentration(Nitrofurazone) 0.00075 M
  - Nitrofurazone + H+ + NADH => NAD+ + Reduced nitrofurazone; inhibited by Acetamide; cofactor Riboflavin-5-phosphate; rate law Uncompetitive inhibition; recombinant; 25 °C; concentration(Acetamide) 0 to 0.025 M, concentration(Nitrofurazone) 0 to 0.00075 M, Ki(Acetamide) 0.008 ± 0.003 M, concentration(NADH) 3e-05 to 6e-05 M
  - H+ + NADH + Nitrofurazone => Reduced nitrofurazone + NAD+; cofactor Riboflavin-5-phosphate; rate law Ping Pong Bi Bi; recombinant; 25 °C; Km(Nitrofurazone) 0.00185 ± 0.0004 M, Km(NADH) 0.00035 ± 7.6e-05 M, kcat/Km(NADH) 8.8e+05 ± 1.3e+05 M^-1 s^-1, kcat/Km(Nitrofurazone) 1.5e+05 ± 2e+04 M^-1 s^-1, kcat 225 ± 34 s^-1, concentration(NADH) 6e-05 to 0.0005 M, concentration(Nitrofurazone) 0 to 0.0025 M